iCstr1054FB23 (BioModels MODEL2304270001): Vitamin B6 metabolism
Organism: Corynebacterium striatum
7 reactions and 4 genes.

reaction | equation | compartment | EC | gene rule | PMID
Erythrose 4-phosphate dehydrogenase | D-Erythrose 4-phosphate + H2O + Nicotinamide adenine dinucleotide <=> 4-Phospho-D-erythronate + 2 H+ + Nicotinamide adenine dinucleotide - reduced | default | 1.2.1.72 | I6I11_02190 | -
Hypothetical enyme | H2O + Pyridoxamine 5'-phosphate => Phosphate + Pyridoxamine | default | 3.1.3.74 | - | -
Pyridoxamine kinase | ATP + Pyridoxamine => ADP + H+ + Pyridoxamine 5'-phosphate | default | 2.7.1.35 | I6I11_05415 | -
Pyridoxal kinase | ATP + Pyridoxal => ADP + H+ + Pyridoxal 5'-phosphate | default | 2.7.1.35 | I6I11_05415 | -
Pyridoxal 5-phosphate phosphatase | H2O + Pyridoxal 5'-phosphate => Phosphate + Pyridoxal | default | 3.1.3.74 | I6I11_05130 | -
Pyridoxine:NADP+ 4-oxidoreductase | H+ + Nicotinamide adenine dinucleotide phosphate - reduced + Pyridoxal => Nicotinamide adenine dinucleotide phosphate + Pyridoxine | default | 1.1.1.65 | I6I11_10625 | -
Pyridoxine kinase | ATP + Pyridoxine => ADP + H+ + Pyridoxine 5'-phosphate | default | 2.7.1.35 | I6I11_05415 | -